Organism: Arabidopsis thaliana
Source: AraCyc 15.0

Reactions in order:
1. a long-chain fatty acid + coenzyme A + ATP => a long-chain acyl-CoA + diphosphate + AMP (EC 6.2.1.3)
   enzyme: long-chain-fatty-acid-CoA ligase, encoded by AT5G27600.1; evidence: experimental, PMID 12366803, 12177484. Note: Arabidopsis genome has nine functional genes encoding acyl-CoA synthetase. LACS6 and LACS7 are peroxisome-located. The substrate specificity of the two acyl-CoA synthetases was further characterized with heterologously expressed proteins. The results indicate that both enzymes are capable to activate the naturally occurring fatty acids stored in the Arabidopsis seeds.   LACS7 is more active than LACS6. LACS7 has similar activities towards fatty acids with chain length of C14 to C18. Its activity with C18:1 fatty acid is 2-3 times higher than with the rest of long chain fatty acids. The activities towards medium chain length (from C6 to C12) are 25% to 50% less compared to C14.
   enzyme: long-chain-fatty-acid-CoA ligase, encoded by AT3G16170.1; evidence: computational
   enzyme: long-chain-fatty-acid-CoA ligase, encoded by AT4G11030.1, AT5G27600.1, AT4G23850.1, AT2G47240.1, AT1G64400.1, AT2G04350.1, AT1G49430.1, AT1G77590.1; evidence: experimental, PMID 12177484
   enzyme: acyl-CoA synthetase, encoded by AT3G05970.1; evidence: experimental, PMID 12366803. Note: Arabidopsis genome has nine functional genes encoding acyl-CoA synthetase. LACS6 and LACS7 are peroxisome-located. The substrate specificity of the two acyl-CoA synthetases was further characterized with heterologously expressed proteins. The results indicate that both enzymes are capable to activate the naturally occurring fatty acids stored in the Arabidopsis seeds.   LACS6 has similar activities towards fatty acids with chain length of C14 to C18. The activities towards medium chain length (from C6 to C12) are 25% to 50% less compared to C14.
   enzyme: acyl-CoA synthetase, encoded by AT3G05970.1; evidence: experimental, PMID 12366803, 12177484. Note: The Arabidopsis genome has nine functional genes encoding acyl-CoA synthetase[PMID 12177484]. Genetic and biochemical evidence have sorted physiological roles for some of them. LACS6 and LACS7 are peroxisome-located. The substrate specificity of the two acyl-CoA synthetases was further characterized with heterologously expressed proteins[PMID 12366803]. The results indicate that both enzymes are capable to activate the naturally occurring fatty acids stored in the Arabidopsis seeds. LACS6 has similar activities towards fatty acids with chain length of C14 to C18. The activities towards medium chain length (from C6 to C12) are 25% to 50% less compared to C14. LACS7 is more active than LACS6. LACS7 has similar activities towards fatty acids with chain length of C14 to C18. Its activity with C18:1 fatty acid is 2-3 times higher than with the rest of long chain fatty acids. The activities towards medium chain length (from C6 to C12) are 25% to 50% less compared to C14.
   enzyme: acyl-CoA synthetase, encoded by AT2G47245.1; evidence: computational
   enzyme: acyl-CoA synthetase, encoded by AT1G49430.1; evidence: experimental, PMID 14973169, 12177484. Note: The Arabidopsis genome has nine functional genes encoding acyl-CoA synthetase[PMID 12177484]. Genetic and biochemical evidence have sorted physiological roles for some of them. LACS2 is required for cutin biosynthesis. LACS2 was shown to activate the cutin monomer 16-hydroxypalmitate[PMID 14973169]. The resulted 16-hydroxypalmitoyl-CoA is a substrate for the second hydroxylation to yield another cutin monomer 10,16-dihydroxypalmitate. The LACS2 mutant shows defects in the cutin layer. The mutant plants have reduced leaf size and plant growth, reduced seed production, and lower rates of seed germination and seedling growth.
   enzyme: acyl-CoA synthase, encoded by ACOS5 (AT1G62940.1); evidence: experimental, PMID 19218397
   enzyme: acyl-CoA synthetase, encoded by AT1G77590.1; evidence: experimental, PMID 12177483, 12177484. Note: The Arabidopsis genome has nine functional genes encoding acyl-CoA synthetase[PMID 12177484]. Genetic and biochemical evidence have sorted physiological roles for some of them. LACS9 is the major chloroplast acyl-CoA synthetase[PMID 12177483]. It contributes to the activation of de novo synthesized fatty acids during their exporting from the chloroplast. The enzyme is located on the chloroplast envelope. Knockout mutant plants contain only 10% of the chloroplast long-chain acyl-CoA synthetase activity. LACS9 is highly expressed in developing seeds and young rosette leaves.

Genes (16): LACS7, AAE13, AT4G11030, LACS4, LACS1, LACS6, LACS3, LACS8, AT2G47245, LACS2, LACS9, ACOS5, AAE1, AAE11, AAE7, AT3G06460

The pathway described above is: long-chain fatty acid activation

Identifier: PWY-5143
Synonyms: long-chain acyl-CoA synthetase pathway; acyl-CoA synthetase pathway; fatty acid activation
Pathway class: Activation; Fatty Acid and Lipid Biosynthesis
Linked pathways: a long-chain acyl-CoA -> very long chain fatty acid biosynthesis I -> cuticular wax biosynthesis -> sphingolipid biosynthesis (plants) -> diacylglycerol and triacylglycerol biosynthesis; a fatty acid -> triacylglycerol degradation -> acyl-ACP thioesterase pathway
Evidence: experimental
References: PMID 12177484, 12177483, 12366803, 14973169

Summary:
Acyl-CoA synthetases (ACS) are important in intracellular movements of fatty acids. Intracellular membranes are generally barriers of acyl-CoAs, thus fatty acid transport involves the generation of free fatty acids and subsequent activation to acyl-CoAs after crossing the membrane. Acyl-CoAs are substrates for the biosynthesis of seed storage lipids, membrane lipids, wax, cutin and suberin. In plant cells, ACS activity has been detected in plastids, oil bodies, peroxisomes, mitochondria, and the ER. The Arabidopsis genome has nine functional genes encoding acyl-CoA synthetase[PMID 12177484]. Genetic and biochemical evidence have sorted physiological roles for some of them. The plastidial LACS9 contributes to the activation of de novo synthesized fatty acids during their exporting from the chloroplast[PMID 12177483]. LACS6 and LACS7 are peroxisome-localized and are involved in fatty acids beta-oxidation (fatty acid β-oxidation II (peroxisome)) in the peroxisome[PMID 12366803]. LACS2 is required for cutin biosynthesis (cutin biosynthesis). LACS2 was shown to activate the cutin monomer 16-hydroxypalmitate[PMID 14973169]. The resulted 16-hydroxypalmitoyl-CoA is a substrate for the second hydroxylation to yield another cutin monomer 10,16-dihydroxypalmitate.
